Reaction: glycyl-sarcosine (MNXM55458) [side 1] = glycyl-sarcosine (MNXM55458) [side 2]
Mass and charge balanced. Transport between compartments.
Compounds:
- glycyl-sarcosine (MNXM55458; chebi:155838), C5H10N2O3, charge 0, SMILES CN(CC(=O)[O-])C(=O)C[NH3+]

The same reaction in each source database:
- BiGG: Glycylsarcosine [model boundary] = Glycylsarcosine [extracellular]

Names: Exchange reaction for glycylsarcosine

Source identifiers: BiGG EX_glysar_e
MetaNetX MNXR142999
